Enzyme: 3-methylfumaryl-CoA hydratase
EC 4.2.1.153
Class: Lyases > Carbon-oxygen lyases > Hydro-lyases
Systematic name: (S)-citramalyl-CoA hydro-lyase (3-methylfumaryl-CoA-forming)
Also called: Meh; mesaconyl-C4-CoA hydratase; mesaconyl-coenzyme A hydratase (ambiguous)

Reaction:
(S)-citramalyl-CoA = 3-methylfumaryl-CoA + H2O

Reactions in KEGG:
3-Methylfumaryl-CoA + H2O <=> (3S)-Citramalyl-CoA (R09282)

Substrates:
(S)-citramalyl-CoA

Products:
3-methylfumaryl-CoA; H2O

Pathways:
Carbon fixation pathways in prokaryotes (map00720)
Metabolic pathways (map01100)
Microbial metabolism in diverse environments (map01120)

Comment:
The enzyme from the bacterium Chloroflexus aurantiacus is part of the 3-hydroxypropanoate cycle for carbon assimilation.

Orthologs:
3-methylfumaryl-CoA hydratase (meh, K09709)

History:
EC 4.2.1.153 created 2014

References:
Zarzycki J et al. Identifying the missing steps of the autotrophic 3-hydroxypropionate CO2 fixation cycle in Chloroflexus aurantiacus. Proc Natl Acad Sci U S A 106:21317-22 (2009) PMID:19955419
